One subsystem of Published model iRS1597, a genome-scale metabolic model of Arabidopsis thaliana: 22 reactions and 11 genes.
The model file names no subsystems; reactions are grouped by the subsystem or pathway that their identifiers have in BiGG, VMH, KEGG or MetaCyc, so a group may be only a fragment of its pathway.

- Geranylgeranyl diphosphate => ent-Copalyl diphosphate in the cytoplasm. ent-Copalyl-diphosphate lyase, encoded by GA1 [AT4G02780].
- H2O + NADP+ + 6beta,7beta-Dihydroxykaurenoic acid => NADPH + Oxygen + H+ + ent-7alpha-Hydroxykaur-16-en-19-oic acid in the cytoplasm. ent-Kaur-16-en-19-oate,NADPH:oxygen oxidoreductase (hydroxylating), encoded by KAO2 [AT2G32440].
- H2O + NADP+ + ent-7alpha-Hydroxykaur-16-en-19-oic acid => NADPH + Oxygen + H+ + Kaur-16-en-18-oic acid in the cytoplasm. ent-Kaur-16-en-19-oate,NADPH:oxygen oxidoreductase (hydroxylating), encoded by KAO2 [AT2G32440].
- H2O + NADP+ + Kaur-16-en-18-oic acid => NADPH + Oxygen + Kaur-16-en-18-al in the cytoplasm. ent-Kaur-16-ene,NADPH:oxygen oxidoreductase (hydroxylating), encoded by GA3 [AT5G25900].
- 2 H2O + NADP+ + Kaur-16-en-18-al => NADPH + Oxygen + H+ + Kaur-16-en-18-ol in the cytoplasm. ent-Kaur-16-ene,NADPH:oxygen oxidoreductase (hydroxylating), encoded by GA3 [AT5G25900].
- H2O + NADP+ + Kaur-16-en-18-ol => NADPH + Oxygen + H+ + ent-Kaurene in the cytoplasm. ent-kaur-16-ene,NADPH:oxygen oxidoreductase (hydroxylating), encoded by GA3 [AT5G25900].
- Diphosphate + ent-Kaurene => ent-Copalyl diphosphate in the cytoplasm. ent-Copalyl-diphosphate diphosphate-lyase, encoded by GA2 [AT1G79460].
- NADPH + Oxygen + H+ + ent-7alpha-Hydroxykaur-16-en-19-oic acid => 2 H2O + NADP+ + Gibberellin A12 aldehyde in the cytoplasm. ent-Kaur-16-en-19-oate,NADPH:oxygen oxidoreductase (hydroxylating), encoded by KAO2 [AT2G32440].
- NADPH + Oxygen + Gibberellin A12 aldehyde => H2O + NADP+ + Gibberellin A12 in the cytoplasm. ent-Kaur-16-en-19-oate,NADPH:oxygen oxidoreductase (hydroxylating), encoded by KAO2 [AT2G32440].
- Oxygen + 2-Oxoglutarate + Gibberellin A12 => CO2 + Succinate + Gibberellin A15 open lactone in the cytoplasm. (gibberellin-44),2-oxoglutarate:oxygen oxidoreductase, encoded by GA20OX1 [AT4G25420] or GA20OX3 [AT5G07200] or GA20OX2 [AT5G51810].
- 65 CO2 + 65 Succinate + 70 Gibberellin A1 <=> 65 Oxygen + 84 2-Oxoglutarate + 65 Gibberellin A20 in the cytoplasm. (Gibberellin-20),2-oxoglutarate:oxygen oxidoreductase, encoded by GA3OX1 [AT1G15550].
- Oxygen + 2-Oxoglutarate + Gibberellin A1 => CO2 + Succinate + 2beta-Hydroxygibberellin 1 in the cytoplasm. (Gibberellin-1),2-oxoglutarate:oxygen oxidoreductase, encoded by ATGA2OX1 [AT1G78440] or ATGA2OX3 [AT2G34555].
- 2beta-Hydroxygibberellin 1 <=> Gibberellin A8-catabolite in the cytoplasm. (gibberellin-1),2-oxoglutarate:oxygen oxidoreductase, encoded by ATGA2OX1 [AT1G78440].
- Oxygen + 2-Oxoglutarate + Gibberellin A44 diacid => H2O + CO2 + Succinate + Gibberellin A19 in the cytoplasm. (Gibberellin-44),2-oxoglutarate:oxygen oxidoreductase, encoded by GA20OX1 [AT4G25420] or GA20OX3 [AT5G07200] or GA20OX2 [AT5G51810].
- Gibberellin A19 => CO2 + Gibberellin A20 in the cytoplasm. (gibberellin-44),2-oxoglutarate:oxygen oxidoreductase, encoded by GA20OX1 [AT4G25420] or GA20OX3 [AT5G07200] or GA20OX2 [AT5G51810].
- 65 Oxygen + 84 2-Oxoglutarate + 65 Gibberellin A20 => 65 CO2 + 65 Succinate + 70 Gibberellin A29 in the cytoplasm. (gibberellin-1),2-oxoglutarate:oxygen oxidoreductase, encoded by ATGA2OX1 [AT1G78440] or ATGA2OX3 [AT2G34555].
- Oxygen + 2-Oxoglutarate + Gibberellin A53 => CO2 + Succinate + Gibberellin A44 diacid in the cytoplasm. (gibberellin-44),2-oxoglutarate:oxygen oxidoreductase, encoded by GA20OX1 [AT4G25420] or GA20OX3 [AT5G07200] or GA20OX2 [AT5G51810].
- Oxygen + 2-Oxoglutarate + Gibberellin A15 open lactone => H2O + CO2 + Succinate + Gibberellin A24 in the cytoplasm. (gibberellin-44),2-oxoglutarate:oxygen oxidoreductase, encoded by GA20OX1 [AT4G25420] or GA20OX3 [AT5G07200] or GA20OX2 [AT5G51810].
- Gibberellin A24 => CO2 + Gibberellin A9 in the cytoplasm. (gibberellin-44),2-oxoglutarate:oxygen oxidoreductase, encoded by GA20OX1 [AT4G25420] or GA20OX3 [AT5G07200] or GA20OX2 [AT5G51810].
- 70 Oxygen + 89 2-Oxoglutarate + 70 Gibberellin A9 => 70 CO2 + 70 Succinate + 75 Gibberellin A4 in the cytoplasm. (gibberellin-20),2-oxoglutarate:oxygen oxidoreductase, encoded by GA3OX1 [AT1G15550] and GA3OX2 [AT1G80340].
- 65 Oxygen + 84 2-Oxoglutarate + 65 Gibberellin A4 => 65 CO2 + 65 Succinate + 70 Gibberellin A34 in the cytoplasm. (gibberellin-1),2-oxoglutarate:oxygen oxidoreductase, encoded by ATGA2OX1 [AT1G78440] or ATGA2OX3 [AT2G34555].
- 70 Oxygen + 89 2-Oxoglutarate + 70 Gibberellin A9 => 70 CO2 + 70 Succinate + 75 Gibberellin A51 in the cytoplasm. (gibberellin-1),2-oxoglutarate:oxygen oxidoreductase, encoded by ATGA2OX1 [AT1G78440] or ATGA2OX3 [AT2G34555].

Subsystem: Diterpenoid biosynthesis